Relations of Homo sapiens IRAK1 in Comparative Toxicogenomics Database, through Pathway Commons
This database curates links between chemicals and genes. Its gene-to-gene pairs are inferred by rule, often only because both genes are linked to the same chemical, so the cited papers may not show a direct effect.

IRAK1 changes the state of CXCL8 [PMID 23680697].
IRAK1 controls expression of CXCL8 [PMID 21220698, 23680697, 30169750].
IRAK1 has its state changed by IL1B [PMID 8599092, 10217414, 11923871, 11960013, 12297423, 12721283 and 3 more]; OGA.
IRAK1 is affected by 17beta-estradiol [PMID 21826169]; 2-methylcholine [PMID 21179406]; 3,3',4,4',5-pentachlorobiphenyl [PMID 35618242]; 3,3',5,5'-tetrabromobisphenol A [PMID 25461914]; 5-fluorouracil [PMID 15109396]; Arsenic Trioxide [PMID 23911876]; CGP 52608 [PMID 28238834]; Copper [PMID 30911355]; Flavonoids analog [PMID 15465739]; Fusaric acid [PMID 30582969]; N-methyl-4-phenylpyridinium [PMID 24810058]; Resveratrol [PMID 23452621]; Silver [PMID 22342292]; T-2 toxin [PMID 34581912]; Tylophorine [PMID 19284764]; atorvastatin [PMID 20524934]; atrazine [PMID 18585445, 22378314]; benzo[a]pyrene [PMID 21873647, 27901495]; benzo[a]pyrene diol epoxide I [PMID 20018196]; bisphenol A [PMID 21826169, 30903817, 31601247]; bortezomib [PMID 20471514]; cadmium atom [PMID 35301059]; cadmium selenide [PMID 22342292]; carbamazepine [PMID 25979313]; chelator [PMID 30911355].
IRAK1 is affected by cobalt dichloride [PMID 19320972, 19376846]; copper(II) sulfate [PMID 19549813]; curcumin [PMID 23452621]; cyclosporin A [PMID 20106945]; dioxygen [PMID 23452621]; doxorubicin [PMID 29803840]; enalapril [PMID 20524934]; enzyme inhibitor [PMID 23301498]; erlotinib hydrochloride [PMID 27738319]; folic acid [PMID 28752528]; fullerene [PMID 22342292]; fulvestrant [PMID 31601247]; genistein [PMID 23452621]; hydrogen peroxide [PMID 20044591]; hydroquinone [PMID 30090394]; ivermectin [PMID 32959892]; kaempferol [PMID 30769083]; lipopolysaccharide [PMID 15933225, 16678799, 17053167, 22849695, 23902980, 30769083]; malathion [PMID 32069766]; methotrexate [PMID 21678067]; o-anisidine [PMID 28089782]; obeticholic acid [PMID 27939613]; ozone [PMID 35430440]; paracetamol [PMID 21420995, 26690555]; polyphenol [PMID 15465739].
IRAK1 is affected by potassium chromate [PMID 22714537]; progesterone [PMID 17701593]; quercetin [PMID 23727915]; rotenone [PMID 29955902]; silicon dioxide [PMID 25895662]; sunitinib [PMID 31533062]; telmisartan [PMID 20524934]; titanium dioxide [PMID 22342292]; valproic acid [PMID 19101580, 23179753, 25979313, 27188386, 29154799]; vorinostat [PMID 27188386].
IRAK1 is in a complex with RORA.